fzd8a (ZFIN:ZDB-GENE-000328-3)
Organism: Danio rerio
Type: Gene Ontology causal activity model

Annotated activities:
- fzd8a acts causally upstream of or within canonical Wnt signaling pathway [PMID 15996547]
- fzd8a acts causally upstream of or within spinal cord radial glial cell differentiation [PMID 18924237]
- fzd8a acts causally upstream of or within eye field cell fate commitment involved in camera-type eye formation [PMID 15996547]
- fzd8a acts causally upstream of or within spinal cord oligodendrocyte cell differentiation [PMID 18924237]
- fzd8a acts causally upstream of or within forebrain neuron differentiation [PMID 18799544]